TEX261
Organism: Homo sapiens
Identifier: Q6UWH6
Protein name: Protein TEX261

Regulation collected from pathway and interaction resources:
- hsa-miR-28-5p targets the mRNA of TEX261 [miRTarBase; PMID 20445018]
- hsa-miR-708* targets the mRNA of TEX261 [miRTarBase; PMID 20445018]

Intercellular roles and location: intracellular, transmembrane